Complex: bZIP transcription factor complex, ATF2-FOS
Organism: Homo sapiens
Complex Portal accession: CPX-6416
Also called: FOS-ATF2 transcription factor complex
Assembly: Heterodimer

Transcription factor complex which binds to a specific DNA consensus sequence to regulate transcription. The DNA recognition sequence depends on the composition of the bZIP dimer with the complex either binding to the preferred region of one of the partners or to a novel bZIP cognate site.

Properties: Dimerization is mediated by the basic leucine-zipper (bZIP) 60-80 amino acid domain, consisting of a highly conserved DNA binding basic region and a more diversified leucine zipper dimerization region. The latter domain adopts an alpha helical structure where leucine, or leucine-like, side chains line up on the same side of the helix and interact with the alpha helix of the leucine zipper of the other family member to enable dimer formation. DNA binding specificity appears to be linked to low-affinity binding sites which guide transcription factors to their cognate target sites.

Gene Ontology: regulation of transcription by RNA polymerase II (GO:0006357); nucleus (GO:0005634); RNA polymerase II transcription regulatory region sequence-specific DNA binding (GO:0000977); DNA-binding transcription factor activity, RNA polymerase II-specific (GO:0000981); RNA polymerase II transcription regulator complex (GO:0090575)

Components:
FOS (Protein c-Fos, UniProt P01100), 1 copy
ATF2 (Cyclic AMP-dependent transcription factor ATF-2, UniProt P15336), 1 copy

Evidence: physical interaction evidence used in manual assertion (ECO:0000353); intact:EBI-10890464
References: PMID 20102225, PMID 31799611, PMID 28186491, PMID 23661758